Relations of Homo sapiens ATP6V1E1 in Comparative Toxicogenomics Database, through Pathway Commons
Pathway Commons computed the links between genes from records about chemicals. Many just mean that two genes share a chemical or a treatment in the cited papers.

ATP6V1E1 has its state changed by ABCC1 [PMID 12018890, 23052202, 26598702]; AQP7 [PMID 11972053, 32406909]; AQP9 [PMID 11972053, 15336539, 16968895, 19100828, 19341753, 23563754 and 3 more]; AS3MT [PMID 28537708, 32406909]; CSF3 [PMID 22940758, 26598702]; CTSL [PMID 23968587, 32406909]; GSTO1 [PMID 16930657, 32406909]; PNP [PMID 12928150, 19248796, 32406909]; SLC2A1 [PMID 17064664, 26598702]; SLCO1B1 [PMID 16479312, 32406909].
ATP6V1E1 is affected by 2,3,7,8-tetrachlorodibenzodioxine [PMID 23152189]; 2,4-dibromophenyl 2,4,6-tribromophenyl ether [PMID 31675489]; 3,3',5,5'-tetrabromobisphenol A [PMID 31675489]; 4,4'-sulfonyldiphenol [PMID 34186270]; Arsenic [PMID 25304211]; Arsenic Trioxide [PMID 26598702]; Bisphenol B [PMID 34186270]; CGP 52608 [PMID 28238834]; Tanshinone I [PMID 15849732]; all-trans-retinoic acid [PMID 33167477]; arsenite(3-) [PMID 32406909]; benzo[a]pyrene [PMID 22228805, 26238291]; bisphenol A [PMID 30903817, 31675489, 34186270]; chloropicrin [PMID 26352163]; cyclosporin A [PMID 25562108]; dicrotophos [PMID 28302478]; doxorubicin [PMID 29803840]; glycochenodeoxycholic acid [PMID 32439580]; ivermectin [PMID 32959892]; methyl methanesulfonate [PMID 23649840]; ozone [PMID 35430440]; paracetamol [PMID 25704631].
ATP6V1E1 is in a complex with G3BP1; RORA.